OptFlux repository model EctoGEM-1.0: Reactions with no subsystem (part 6 of 8)
Organism: an organism that the file does not name
1866 reactions.

- metacyc:ATP + metacyc:WATER → metacyc:PROTON + metacyc:Pi + metacyc:ADP in the cell. metacyc:ADENOSINETRIPHOSPHATASE-RXN, no gene assigned.
- metacyc:ATP + metacyc:GLY + metacyc:PROTON + metacyc:GLY-tRNAs → metacyc:AMP + metacyc:PPI + metacyc:Charged-GLY-tRNAs in the cell. metacyc:GLYCINE--TRNA-LIGASE-RXN, no gene assigned.
- metacyc:ATP + metacyc:TRP + metacyc:PROTON + metacyc:TRP-tRNAs → metacyc:AMP + metacyc:PPI + metacyc:Charged-TRP-tRNAs in the cell. metacyc:TRYPTOPHAN--TRNA-LIGASE-RXN, no gene assigned.
- metacyc:ATP + metacyc:VAL + metacyc:PROTON + metacyc:VAL-tRNAs → metacyc:AMP + metacyc:PPI + metacyc:Charged-VAL-tRNAs in the cell. metacyc:VALINE--TRNA-LIGASE-RXN, no gene assigned.
- metacyc:ATP + metacyc:LYS + metacyc:PROTON + metacyc:LYS-tRNAs → metacyc:Charged-LYS-tRNAs + metacyc:AMP + metacyc:PPI in the cell. metacyc:LYSINE--TRNA-LIGASE-RXN, no gene assigned.
- metacyc:ATP + metacyc:PHE + metacyc:PROTON + metacyc:PHE-tRNAs → metacyc:AMP + metacyc:PPI + metacyc:Charged-PHE-tRNAs in the cell. metacyc:PHENYLALANINE--TRNA-LIGASE-RXN, no gene assigned.
- metacyc:ATP + metacyc:SER + metacyc:PROTON + metacyc:SER-tRNAs → metacyc:Charged-SER-tRNAs + metacyc:AMP + metacyc:PPI in the cell. metacyc:SERINE--TRNA-LIGASE-RXN, no gene assigned.
- metacyc:ATP + metacyc:GLT + metacyc:PROTON + metacyc:GLN-tRNAs → metacyc:AMP + metacyc:PPI + metacyc:L-glutamyl-tRNAGln in the cell. metacyc:RXN-9386, no gene assigned.
- metacyc:GLN + metacyc:WATER + metacyc:L-glutamyl-tRNAGln + metacyc:ATP → metacyc:Charged-GLN-tRNAs + metacyc:GLT + metacyc:ADP + metacyc:Pi + metacyc:PROTON in the cell. metacyc:6.3.5.7-RXN, no gene assigned.
- metacyc:ATP + metacyc:ASN + metacyc:PROTON + metacyc:ASN-tRNAs → metacyc:AMP + metacyc:PPI + metacyc:Charged-ASN-tRNAs in the cell. metacyc:ASPARAGINE--TRNA-LIGASE-RXN, no gene assigned.
- metacyc:Charged-ASN-tRNAs + metacyc:WATER → metacyc:ASN-tRNAs + metacyc:ASN + 2 metacyc:PROTON in the cell. metacyc:RXN-12460, no gene assigned.
- metacyc:ATP + metacyc:ARG + metacyc:PROTON + metacyc:ARG-tRNAs → metacyc:Charged-ARG-tRNAs + metacyc:PPI + metacyc:AMP in the cell. metacyc:ARGININE--TRNA-LIGASE-RXN, no gene assigned.
- metacyc:Charged-ARG-tRNAs + metacyc:General-Protein-Substrates ⇌ metacyc:Protein-L-Arginines + metacyc:ARG-tRNAs in the cell. metacyc:ARGINYLTRANSFERASE-RXN, no gene assigned.
- metacyc:ATP + metacyc:GLN + metacyc:PROTON + metacyc:GLN-tRNAs → metacyc:AMP + metacyc:PPI + metacyc:Charged-GLN-tRNAs in the cell. metacyc:GLUTAMINE--TRNA-LIGASE-RXN, no gene assigned.
- metacyc:ATP + metacyc:HIS + metacyc:PROTON + metacyc:HIS-tRNAs → metacyc:AMP + metacyc:PPI + metacyc:Charged-HIS-tRNAs in the cell. metacyc:HISTIDINE--TRNA-LIGASE-RXN, no gene assigned.
- metacyc:ATP + metacyc:GLT + metacyc:PROTON + metacyc:GLT-tRNAs → metacyc:AMP + metacyc:PPI + metacyc:Charged-GLT-tRNAs in the cell. metacyc:GLURS-RXN, no gene assigned.
- metacyc:ATP + metacyc:L-ASPARTATE + metacyc:PROTON + metacyc:ASP-tRNAs → metacyc:PPI + metacyc:Charged-ASP-tRNAs + metacyc:AMP in the cell. metacyc:ASPARTATE--TRNA-LIGASE-RXN, no gene assigned.
- metacyc:ATP + metacyc:LEU + metacyc:PROTON + metacyc:LEU-tRNAs → metacyc:AMP + metacyc:PPI + metacyc:Charged-LEU-tRNAs in the cell. metacyc:LEUCINE--TRNA-LIGASE-RXN, no gene assigned.
- metacyc:DNA-Cytosines + metacyc:S-ADENOSYLMETHIONINE ⇌ metacyc:DNA-N4-Methylcytosine + metacyc:PROTON + metacyc:ADENOSYL-HOMO-CYS in the cell. metacyc:2.1.1.113-RXN, no gene assigned.
- metacyc:DNA-Cytosines + metacyc:S-ADENOSYLMETHIONINE ⇌ metacyc:ADENOSYL-HOMO-CYS + metacyc:PROTON + metacyc:5-Methylcytosine-DNA in the cell. metacyc:DNA-CYTOSINE-5--METHYLTRANSFERASE-RXN, no gene assigned.
- metacyc:S-ADENOSYLMETHIONINE + metacyc:DNA-Adenines ⇌ metacyc:ADENOSYL-HOMO-CYS + metacyc:DNA-6-Methyl-Amino-Purines + metacyc:PROTON in the cell. metacyc:2.1.1.72-RXN, no gene assigned.
- metacyc:cis-delta9-3-oxo-montanoyl-ACPs + metacyc:NADPH + metacyc:PROTON → metacyc:cis-delta9-3-hydroxymontanoyl-ACPs + metacyc:NADP in the cell. metacyc:RXN1G-240, no gene assigned.
- 2 metacyc:Reduced-ferredoxins + metacyc:NADP + metacyc:PROTON → 2 metacyc:Oxidized-ferredoxins + metacyc:NADPH in the cell. metacyc:1.18.1.2-RXN, no gene assigned.
- metacyc:Actinorhodin-Intermediate-1 + metacyc:NADPH → metacyc:Actinorhodin-Intermediate-2 + metacyc:NADP in the cell. metacyc:RXN1A0-6303, no gene assigned.
- metacyc:3-HYDROXY-DOCOSAPENTAENOYL-ACP + metacyc:NADP ⇌ metacyc:3-OXO-EICOSAPENTAENOYL-ACP + metacyc:PROTON + metacyc:NADPH in the cell. metacyc:RXN-13008, no gene assigned.
- metacyc:NADH + metacyc:PROTON + metacyc:CPD-14406 → metacyc:NAD + metacyc:CPD-14407 in the cell. metacyc:RXN-12971, no gene assigned.
- metacyc:RIBITOL + metacyc:NAD → metacyc:D-RIBULOSE + metacyc:PROTON + metacyc:NADH in the cell. metacyc:RIBITOL-2-DEHYDROGENASE-RXN, no gene assigned.
- metacyc:3-oxo-palmitoyl-ACPs + metacyc:PROTON + metacyc:NADPH → metacyc:R-3-Hydroxypalmitoyl-ACPs + metacyc:NADP in the cell. metacyc:RXN-9540, no gene assigned.
- metacyc:3-oxo-behenoyl-ACPs + metacyc:NADPH ⇌ metacyc:NADP + metacyc:R-3-hydroxybehenoyl-ACPs in the cell. metacyc:RXN1G-157, no gene assigned.
- metacyc:R-3-Hydroxypalmitoyl-ACPs → metacyc:2-Hexadecenoyl-ACPs + metacyc:WATER in the cell. metacyc:4.2.1.61-RXN, no gene assigned.
- metacyc:NAD + metacyc:WATER + metacyc:CPD-822 → metacyc:NADH + 2 metacyc:PROTON + metacyc:N2-SUCCINYLGLUTAMATE in the cell. metacyc:SUCCGLUALDDEHYD-RXN, no gene assigned.
- metacyc:3-oxo-myristoyl-ACPs + metacyc:NADPH + metacyc:PROTON → metacyc:R-3-hydroxymyristoyl-ACPs + metacyc:NADP in the cell. metacyc:RXN-9536, no gene assigned.
- metacyc:R-3-hydroxymyristoyl-ACPs → metacyc:Tetradec-2-enoyl-ACPs + metacyc:WATER in the cell. metacyc:RXN-9537, no gene assigned.
- metacyc:PYRIDOXAMINE-5P + metacyc:OXYGEN-MOLECULE + metacyc:WATER → metacyc:PROTON + metacyc:HYDROGEN-PEROXIDE + metacyc:AMMONIA + metacyc:PYRIDOXAL_PHOSPHATE in the cell. metacyc:PMPOXI-RXN, no gene assigned.
- metacyc:cis-cis-D15-27-3-oxo-C46-2-ACPs + metacyc:NADPH + metacyc:PROTON → metacyc:cis-cis-D15-27-3-hydroxyC46-2-ACPs + metacyc:NADP in the cell. metacyc:RXN1G-481, no gene assigned.
- metacyc:cis-cis-D21-39-3-oxo-C58-2-ACPs + metacyc:PROTON + metacyc:NADPH → metacyc:cis-cis-D21-39-3-hydroxyC58-2-ACPs + metacyc:NADP in the cell. metacyc:RXN1G-617, no gene assigned.
- metacyc:Ox-Thioredoxin + metacyc:NADPH + metacyc:PROTON → metacyc:Red-Thioredoxin + metacyc:NADP in the cell. metacyc:THIOREDOXIN-REDUCT-NADPH-RXN, no gene assigned.
- metacyc:Red-Thioredoxin + metacyc:GDP → metacyc:DGDP + metacyc:Ox-Thioredoxin + metacyc:WATER in the cell. metacyc:GDPREDUCT-RXN, no gene assigned.
- metacyc:CPD3DJ-11366 + metacyc:WATER → metacyc:Pi + metacyc:SPHINGOSINE in the cell. metacyc:RXN3DJ-25, no gene assigned.
- metacyc:FRUCTOSE-16-DIPHOSPHATE + metacyc:WATER → metacyc:FRUCTOSE-6P + metacyc:Pi in the cell. metacyc:F16BDEPHOS-RXN, no gene assigned.
- metacyc:ALPHA-GLC-6-P ⇌ metacyc:FRUCTOSE-6P in the cell. metacyc:RXN-6182, no gene assigned.
- metacyc:D-glucose-6-phosphate ⇌ metacyc:FRUCTOSE-6P in the cell. metacyc:RXN-13720, no gene assigned.
- metacyc:MANNOSE-6P ⇌ metacyc:FRUCTOSE-6P in the cell. metacyc:MANNPISOM-RXN, no gene assigned.
- metacyc:ATP + metacyc:FRUCTOSE-6P → metacyc:ADP + metacyc:FRUCTOSE-16-DIPHOSPHATE + metacyc:PROTON in the cell. metacyc:6PFRUCTPHOS-RXN, no gene assigned.
- metacyc:3-Ketoglutaryl-ACP-methyl-ester + metacyc:PROTON + metacyc:NADPH → metacyc:3-Hydroxyglutaryl-ACP-methyl-ester + metacyc:NADP in the cell. metacyc:RXN-11476, no gene assigned.
- metacyc:NAc-Glc-Man-Man-R + metacyc:UDP-N-ACETYL-D-GLUCOSAMINE ⇌ metacyc:Bis-NAC-GLC-Man-Man-R + metacyc:PROTON + metacyc:UDP in the cell. metacyc:2.4.1.145-RXN, no gene assigned.
- metacyc:NADPH + metacyc:PROTON + metacyc:cis-cis-D11-29-3-oxo-C48-2-ACPs → metacyc:cis-cis-D11-29-3-hydroxyC48-2-ACPs + metacyc:NADP in the cell. metacyc:RXN1G-853, no gene assigned.
- metacyc:Crotonyl-ACPs + metacyc:PROTON + metacyc:NADH → metacyc:Butanoyl-ACPs + metacyc:NAD in the cell. metacyc:RXN-9657, no gene assigned.
- metacyc:MAL + metacyc:NAD → metacyc:PYRUVATE + metacyc:NADH + metacyc:CARBON-DIOXIDE in the cell. metacyc:MALIC-NAD-RXN, no gene assigned.
- metacyc:CPD-12912 + metacyc:OXYGEN-MOLECULE + metacyc:NADH + metacyc:FERRICYTOCHROME-B5 → metacyc:CPD-12914 + metacyc:FERROCYTOCHROME-B5 + metacyc:WATER + metacyc:NAD in the cell. metacyc:RXN-11937, no gene assigned.
- metacyc:CELLOBIOSE + metacyc:WATER → 2 metacyc:GLC in the cell. metacyc:RXN-10773, no gene assigned.
- metacyc:CPD-10608 + metacyc:WATER → metacyc:CPD-294 + metacyc:PROTON in the cell. metacyc:RXN-9868, no gene assigned.
- metacyc:Reduced-2-4Fe-4S-Ferredoxins + metacyc:NAD + metacyc:PROTON ⇌ metacyc:Oxidized-2-4Fe-4S-Ferredoxins + metacyc:NADH in the cell. metacyc:RXN-12365, no gene assigned.
- metacyc:CPD-12865 + metacyc:OXYGEN-MOLECULE + metacyc:NADH + metacyc:FERRICYTOCHROME-B5 → metacyc:CPD-12866 + metacyc:FERROCYTOCHROME-B5 + 2 metacyc:WATER + metacyc:NAD in the cell. metacyc:RXN-11925, no gene assigned.
- metacyc:DIHYDRONEOPTERIN-P + metacyc:WATER → metacyc:DIHYDRO-NEO-PTERIN + metacyc:Pi in the cell. metacyc:DIHYDRONEOPTERIN-MONO-P-DEPHOS-RXN, no gene assigned.
- metacyc:DIHYDRO-NEO-PTERIN → metacyc:GLYCOLALDEHYDE + metacyc:AMINO-OH-HYDROXYMETHYL-DIHYDROPTERIDINE in the cell. metacyc:H2NEOPTERINALDOL-RXN, no gene assigned.
- metacyc:ATP + metacyc:AMINO-OH-HYDROXYMETHYL-DIHYDROPTERIDINE → metacyc:AMP + metacyc:PROTON + metacyc:DIHYDROPTERIN-CH2OH-PP in the cell. metacyc:H2PTERIDINEPYROPHOSPHOKIN-RXN, no gene assigned.
- metacyc:P-AMINO-BENZOATE + metacyc:DIHYDROPTERIN-CH2OH-PP → metacyc:7-8-DIHYDROPTEROATE + metacyc:PPI in the cell. metacyc:H2PTEROATESYNTH-RXN, no gene assigned.
- metacyc:7-8-DIHYDROPTEROATE + metacyc:ATP + metacyc:GLT → metacyc:PROTON + metacyc:ADP + metacyc:DIHYDROFOLATE + metacyc:Pi in the cell. metacyc:DIHYDROFOLATESYNTH-RXN, no gene assigned.
- metacyc:cis-delta19-3-oxo-C38-ACPs + metacyc:NADPH + metacyc:PROTON → metacyc:cis-delta19-3-hydroxyC38-ACPs + metacyc:NADP in the cell. metacyc:RXN1G-1053, no gene assigned.
- metacyc:Dodec-2-enoyl-ACPs + metacyc:PROTON + metacyc:NADH → metacyc:Dodecanoyl-ACPs + metacyc:NAD in the cell. metacyc:RXN-9661, no gene assigned.
- metacyc:NAD + metacyc:PREPHENATE → metacyc:P-HYDROXY-PHENYLPYRUVATE + metacyc:CARBON-DIOXIDE + metacyc:NADH in the cell. metacyc:PREPHENATEDEHYDROG-RXN, no gene assigned.
- metacyc:NADH + metacyc:WATER → metacyc:CPD-653 in the cell. metacyc:RXN-12753, no gene assigned.
- metacyc:CPD-696 + metacyc:OXYGEN-MOLECULE + metacyc:NADH + metacyc:FERRICYTOCHROME-B5 → metacyc:CPD-12865 + metacyc:FERROCYTOCHROME-B5 + metacyc:WATER + metacyc:NAD in the cell. metacyc:RXN-11926, no gene assigned.
- metacyc:FORMYL-L-METHIONYL-PEPTIDE + metacyc:WATER → metacyc:METHIONYL-PEPTIDE + metacyc:PROTON + metacyc:FORMATE in the cell. metacyc:3.5.1.88-RXN, no gene assigned.
- metacyc:Pyruvate-dehydrogenase-dihydrolipoate + metacyc:NAD ⇌ metacyc:Pyruvate-dehydrogenase-lipoate + metacyc:NADH + metacyc:PROTON in the cell. metacyc:RXN0-1132, no gene assigned.
- metacyc:cis-cis-D9-27-3-oxo-C46-2-ACPs + metacyc:NADPH + metacyc:PROTON → metacyc:cis-cis-D9-27-3-hydroxyC46-2-ACPs + metacyc:NADP in the cell. metacyc:RXN1G-613, no gene assigned.
- metacyc:cis-vaccen-2-enoyl-ACPs + metacyc:NADPH + metacyc:PROTON → metacyc:Cis-vaccenoyl-ACPs + metacyc:NADP in the cell. metacyc:RXN-9558, no gene assigned.
- metacyc:Cis-vaccenoyl-ACPs + metacyc:WATER → metacyc:ACP + metacyc:CPD-9247 + metacyc:PROTON in the cell. metacyc:RXN-9555, no gene assigned.
- 2 metacyc:Oxidized-cytochromes-c553 + metacyc:D-LACTATE ⇌ 2 metacyc:Reduced-cytochromes-c553 + 2 metacyc:PROTON + metacyc:PYRUVATE in the cell. metacyc:1.1.2.5-RXN, no gene assigned.
- metacyc:cis-cis-D19-31-3-oxo-C50-2-ACPs + metacyc:PROTON + metacyc:NADPH → metacyc:cis-cis-D19-31-3-hydroxyC50-2-ACPs + metacyc:NADP in the cell. metacyc:RXN1G-951, no gene assigned.
- metacyc:Trans-D2-decenoyl-ACPs + metacyc:PROTON + metacyc:NADH → metacyc:Decanoyl-ACPs + metacyc:NAD in the cell. metacyc:RXN-9660, no gene assigned.
- metacyc:2-KETOGLUTARATE + metacyc:NAD + metacyc:CO-A → metacyc:NADH + metacyc:SUC-COA + metacyc:CARBON-DIOXIDE in the cell. metacyc:2OXOGLUTARATEDEH-RXN, no gene assigned.
- metacyc:NADH + metacyc:WATER → metacyc:CPD0-2472 in the cell. metacyc:RXN-12754, no gene assigned.
- metacyc:CPD-12866 + metacyc:OXYGEN-MOLECULE + metacyc:NADH + metacyc:FERRICYTOCHROME-B5 → metacyc:CPD-12867 + metacyc:FERROCYTOCHROME-B5 + metacyc:WATER + metacyc:NAD in the cell. metacyc:RXN-11927, no gene assigned.
- metacyc:CPD-8541 + metacyc:WATER ⇌ metacyc:N-ACETYL-BETA-GLUCOSAMINYLAMINE + metacyc:Protein-L-Aspartates in the cell. metacyc:3.5.1.52-RXN, no gene assigned.
- metacyc:ADENOSYL-HOMO-CYS + metacyc:WATER ⇌ metacyc:ADENOSINE + metacyc:HOMO-CYS in the cell. metacyc:ADENOSYLHOMOCYSTEINASE-RXN, no gene assigned.
- metacyc:CPD-397 + metacyc:HOMO-CYS → 2 metacyc:MET + metacyc:PROTON in the cell. metacyc:MMUM-RXN, no gene assigned.
- metacyc:3-oxo-dodecanoyl-ACPs + metacyc:NADPH + metacyc:PROTON → metacyc:R-3-hydroxydodecanoyl-ACPs + metacyc:NADP in the cell. metacyc:RXN-9532, no gene assigned.
- metacyc:R-3-hydroxydodecanoyl-ACPs → metacyc:Dodec-2-enoyl-ACPs + metacyc:WATER in the cell. metacyc:RXN-9533, no gene assigned.
- metacyc:CPD-10277 + metacyc:WATER → metacyc:CPD-12699 + metacyc:GLC in the cell. metacyc:RXN-9674, no gene assigned.
- metacyc:PALMITYL-COA + metacyc:WATER → metacyc:PALMITATE + metacyc:CO-A + metacyc:PROTON in the cell. metacyc:PALMITOYL-COA-HYDROLASE-RXN, no gene assigned.
- metacyc:CO-A + metacyc:CPD-10591 → metacyc:PROPIONYL-COA + metacyc:CPD-10556 in the cell. metacyc:RXN-9850, no gene assigned.
- metacyc:CO-A + metacyc:CPD-514 → metacyc:BENZOYLCOA + metacyc:ACETYL-COA in the cell. metacyc:RXN-2006, no gene assigned.
- metacyc:ACETYL-COA + metacyc:ACP ⇌ metacyc:ACETYL-ACP + metacyc:CO-A in the cell. metacyc:ACP-S-ACETYLTRANSFER-RXN, no gene assigned.
- metacyc:ATP + metacyc:OLEATE-CPD + metacyc:CO-A → metacyc:PPI + metacyc:AMP + metacyc:OLEOYL-COA in the cell. metacyc:RXN-9644, no gene assigned.
- metacyc:ATP + metacyc:CO-A + metacyc:R2OH-Straight-Chain-234-Sat-FA → metacyc:AMP + metacyc:R2-2OH-Straight-Chain-234-Sat-FA-CoA + metacyc:PPI in the cell. metacyc:RXN66-474, no gene assigned.
- metacyc:CO-A + metacyc:3-OXOPIMELOYL-COA → metacyc:GLUTARYL-COA + metacyc:ACETYL-COA in the cell. metacyc:RXN-8032, no gene assigned.
- metacyc:Histones + metacyc:ACETYL-COA ⇌ metacyc:Acetylated-histones + metacyc:CO-A in the cell. metacyc:HISTONE-ACETYLTRANSFERASE-RXN, no gene assigned.
- metacyc:ATP + metacyc:CPD-730 + metacyc:CO-A → metacyc:AMP + metacyc:CPD-11517 + metacyc:PPI in the cell. metacyc:RXN-10695, no gene assigned.
- metacyc:OXYGEN-MOLECULE + metacyc:CPD-11517 → metacyc:CPD-11518 + metacyc:HYDROGEN-PEROXIDE in the cell. metacyc:RXN-10696, no gene assigned.
- metacyc:ATP + metacyc:CO-A + metacyc:Odd-Straight-Chain-234-Sat-FA → metacyc:AMP + metacyc:Odd-Saturated-Fatty-Acyl-CoA + metacyc:PPI in the cell. metacyc:RXN66-477, no gene assigned.
- metacyc:ATP + metacyc:PALMITATE + metacyc:CO-A → metacyc:PPI + metacyc:AMP + metacyc:PALMITYL-COA in the cell. metacyc:RXN-9623, no gene assigned.
- metacyc:apo-ACP + metacyc:CO-A → metacyc:ACP + metacyc:3-5-ADP in the cell. metacyc:HOLO-ACP-SYNTH-RXN, no gene assigned.
- metacyc:Myristoyl-ACPs + metacyc:WATER ⇌ metacyc:ACP + metacyc:CPD-7836 + metacyc:PROTON in the cell. metacyc:RXN-10727, no gene assigned.
- metacyc:3-oxo-decanoyl-ACPs + metacyc:PROTON + metacyc:NADPH → metacyc:Beta-hydroxydecanoyl-ACPs + metacyc:NADP in the cell. metacyc:RXN-9528, no gene assigned.
- metacyc:Beta-hydroxydecanoyl-ACPs ⇌ metacyc:Trans-D2-decenoyl-ACPs + metacyc:WATER in the cell. metacyc:RXN-9655, no gene assigned.
- metacyc:CTP + 2 metacyc:WATER → metacyc:CMP + 2 metacyc:Pi + 2 metacyc:PROTON in the cell. metacyc:RXN-12200, no gene assigned.
- metacyc:TRANS-D2-ENOYL-ACP + metacyc:NADH + metacyc:PROTON → metacyc:ACYL-ACP + metacyc:NAD in the cell. metacyc:1.3.1.9-RXN, no gene assigned.
- metacyc:CHOLESTEROL + metacyc:NAD → metacyc:CPD-13684 + metacyc:NADH + metacyc:PROTON in the cell. metacyc:RXN-12693, no gene assigned.
- metacyc:cis-cis-D7-25-3-oxo-C44-2-ACPs + metacyc:NADPH + metacyc:PROTON → metacyc:cis-cis-D7-25-3-hydroxyC44-2-ACPs + metacyc:NADP in the cell. metacyc:RXN1G-384, no gene assigned.
- metacyc:Dodecanoyl-ACPs + metacyc:PROTON + metacyc:MALONYL-COA → metacyc:3-oxo-myristoyl-ACPs + metacyc:CARBON-DIOXIDE + metacyc:CO-A in the cell. metacyc:RXN-9653, no gene assigned.
- metacyc:BCAA-dehydrogenase-DH-lipoyl + metacyc:2-METHYL-BUTYRYL-COA ⇌ metacyc:BCAA-dehydrogenase-2MB-DH-lipoyl + metacyc:CO-A in the cell. metacyc:MBCOA-DHLIPOAMIDE-RXN, no gene assigned.
- metacyc:CO-A + metacyc:BCAA-dehydrogenase-2MP-DH-lipoyl → metacyc:BCAA-dehydrogenase-DH-lipoyl + metacyc:ISOBUTYRYL-COA in the cell. metacyc:2.3.1.168-RXN, no gene assigned.
- metacyc:BCAA-dehydrogenase-DH-lipoyl + metacyc:NAD ⇌ metacyc:BCAA-dehydrogenase-lipoyl + metacyc:NADH + metacyc:PROTON in the cell. metacyc:RXN-7719, no gene assigned.
- 2 metacyc:Reduced-ferredoxins + metacyc:NADH + 5 metacyc:PROTON → 2 metacyc:Oxidized-ferredoxins + metacyc:NAD + 2 metacyc:HYDROGEN-MOLECULE in the cell. metacyc:RXN-12215, no gene assigned.
- metacyc:UDP-GLUCOSE + 2 metacyc:NAD + metacyc:WATER → metacyc:UDP-GLUCURONATE + 2 metacyc:NADH + 3 metacyc:PROTON in the cell. metacyc:UGD-RXN, no gene assigned.
- metacyc:cis-cis-D9-21-3-oxo-C40-2-ACPs + metacyc:PROTON + metacyc:NADPH → metacyc:cis-cis-D9-21-3-hydroxyC40-2-ACPs + metacyc:NADP in the cell. metacyc:RXN1G-252, no gene assigned.
- metacyc:cis-cis-D13-31-3-oxo-C50-2-ACPs + metacyc:PROTON + metacyc:NADPH → metacyc:cis-cis-D13-31-3-hydroxyC50-2-ACPs + metacyc:NADP in the cell. metacyc:RXN1G-1050, no gene assigned.
- metacyc:Oxo-glutarate-dehydrogenase-lipoyl + metacyc:2-KETOGLUTARATE + 2 metacyc:PROTON → metacyc:Oxo-glutarate-dehydro-suc-DH-lipoyl + metacyc:CARBON-DIOXIDE in the cell. metacyc:2OXOGLUTDECARB-RXN, no gene assigned.
- metacyc:Myristoyl-ACPs + metacyc:PROTON + metacyc:MALONYL-COA → metacyc:3-oxo-palmitoyl-ACPs + metacyc:CARBON-DIOXIDE + metacyc:CO-A in the cell. metacyc:RXN-9654, no gene assigned.
- metacyc:Stearoyl-ACPs + metacyc:CO-A → metacyc:ACP + metacyc:STEAROYL-COA in the cell. metacyc:RXN3O-5304, no gene assigned.
- metacyc:OXYGEN-MOLECULE + 2 metacyc:PROTON + metacyc:STEAROYL-COA + 2 metacyc:FERROCYTOCHROME-B5 → 2 metacyc:FERRICYTOCHROME-B5 + 2 metacyc:WATER + metacyc:OLEOYL-COA in the cell. metacyc:1.14.19.1-RXN, no gene assigned.
- metacyc:4-FUMARYL-ACETOACETATE + metacyc:WATER → metacyc:FUM + metacyc:3-KETOBUTYRATE + metacyc:PROTON in the cell. metacyc:FUMARYLACETOACETASE-RXN, no gene assigned.
- metacyc:cis-cis-D13-25-3-oxo-C44-2-ACPs + metacyc:NADPH + metacyc:PROTON → metacyc:cis-cis-D13-25-3-hydroxyC44-2-ACPs + metacyc:NADP in the cell. metacyc:RXN1G-203, no gene assigned.
- metacyc:cis-cis-D17-29-3-oxo-C48-2-ACPs + metacyc:NADPH + metacyc:PROTON → metacyc:cis-cis-D17-29-3-hydroxyC48-2-ACPs + metacyc:NADP in the cell. metacyc:RXN1G-717, no gene assigned.
- metacyc:NADH-P-OR-NOP + metacyc:PROTON + metacyc:CPD-14404 → metacyc:NAD-P-OR-NOP + metacyc:CPD-14405 in the cell. metacyc:RXN-12968, no gene assigned.
- metacyc:CPD-14405 → metacyc:CPD-14406 + metacyc:WATER in the cell. metacyc:RXN-12969, no gene assigned.
- metacyc:SPERMIDINE + metacyc:OXYGEN-MOLECULE + metacyc:WATER → metacyc:HYDROGEN-PEROXIDE + metacyc:4-AMINO-BUTYRALDEHYDE + metacyc:CPD-313 in the cell. metacyc:RXN-10747, no gene assigned.
- metacyc:N1-ACETYLSPERMINE + metacyc:OXYGEN-MOLECULE + metacyc:WATER → metacyc:SPERMIDINE + metacyc:CPD-10687 + metacyc:HYDROGEN-PEROXIDE in the cell. metacyc:RXN-9940, no gene assigned.
- metacyc:EIF5A-LYSINE + metacyc:SPERMIDINE → metacyc:CPD-9973 + metacyc:CPD-313 + metacyc:PROTON in the cell. metacyc:2.5.1.46-RXN, no gene assigned.
- metacyc:2-Octenoyl-ACPs + metacyc:NADH + metacyc:PROTON → metacyc:Octanoyl-ACPs + metacyc:NAD in the cell. metacyc:RXN-9659, no gene assigned.
- metacyc:NAD + metacyc:CPD-30 + metacyc:WATER → metacyc:NADH + metacyc:CPD-35 + 2 metacyc:PROTON in the cell. metacyc:RXN-37, no gene assigned.
- metacyc:NAD + metacyc:PROTON + 2 metacyc:Reduced-2Fe-2S-Ferredoxins ⇌ 2 metacyc:Oxidized-2Fe-2S-Ferredoxins + metacyc:NADH in the cell. metacyc:FERREDOXIN--NAD+-REDUCTASE-RXN, no gene assigned.
- metacyc:NADH + 2 metacyc:CPD-318 → 2 metacyc:ASCORBATE + metacyc:NAD + metacyc:PROTON in the cell. metacyc:1.6.5.4-RXN, no gene assigned.
- metacyc:Hexanoyl-ACPs + metacyc:PROTON + metacyc:MALONYL-COA → metacyc:3-Oxo-octanoyl-ACPs + metacyc:CARBON-DIOXIDE + metacyc:CO-A in the cell. metacyc:RXN-9650, no gene assigned.
- metacyc:ACP + metacyc:PROTON + metacyc:MALONYL-COA ⇌ metacyc:MALONYL-ACP + metacyc:CO-A in the cell. metacyc:MALONYL-COA-ACP-TRANSACYL-RXN, no gene assigned.
- metacyc:Pyruvate-dehydrogenase-dihydrolipoate + metacyc:ACETYL-COA ⇌ metacyc:Pyruvate-dehydrogenase-acetylDHlipoyl + metacyc:CO-A in the cell. metacyc:RXN0-1133, no gene assigned.
- metacyc:Palmitoyl-ACPs + metacyc:CO-A → metacyc:PALMITYL-COA + metacyc:ACP in the cell. metacyc:RXN3O-9780, no gene assigned.
- metacyc:ACP + metacyc:WATER → metacyc:PANTETHEINE-P + metacyc:apo-ACP in the cell. metacyc:3.1.4.14-RXN, no gene assigned.
- metacyc:Dodecanoyl-ACPs + metacyc:MALONYL-ACP → metacyc:3-oxo-myristoyl-ACPs + metacyc:ACP + metacyc:CARBON-DIOXIDE in the cell. metacyc:RXN-9535, no gene assigned.
- metacyc:cis-delta11-melissoyl-ACPs + metacyc:MALONYL-ACP → metacyc:cis-delta13-3-oxo-lacceroyl-ACPs + metacyc:ACP + metacyc:CARBON-DIOXIDE in the cell. metacyc:RXN1G-236, no gene assigned.
- metacyc:cis-delta13-3-oxo-lacceroyl-ACPs + metacyc:PROTON + metacyc:NADPH → metacyc:cis-delta13-3-hydroxylacceroyl-ACPs + metacyc:NADP in the cell. metacyc:RXN1G-260, no gene assigned.
- metacyc:cis-delta17-C36-ACPs + metacyc:MALONYL-ACP → metacyc:cis-delta19-3-oxo-C38-ACPs + metacyc:ACP + metacyc:CARBON-DIOXIDE in the cell. metacyc:RXN1G-1003, no gene assigned.
- 2 metacyc:MALONYL-ACP → metacyc:ACP + 2 metacyc:CARBON-DIOXIDE + metacyc:Acetoacetyl-ACPs in the cell. metacyc:RXN-12361, no gene assigned.
- metacyc:Acetoacetyl-ACPs + metacyc:NADPH + metacyc:PROTON → metacyc:NADP + metacyc:Beta-3-hydroxybutyryl-ACPs in the cell. metacyc:RXN-9514, no gene assigned.
- metacyc:Beta-3-hydroxybutyryl-ACPs → metacyc:Crotonyl-ACPs + metacyc:WATER in the cell. metacyc:4.2.1.58-RXN, no gene assigned.
- metacyc:CPD-14596 + metacyc:WATER → metacyc:GLC + metacyc:CPD-10277 in the cell. metacyc:RXN-13603, no gene assigned.
- metacyc:NAD + metacyc:WATER + metacyc:2-Me-Branched-234-Sat-FALD → metacyc:2-Me-Branched-234-Sat-FA + metacyc:NADH + 2 metacyc:PROTON in the cell. metacyc:RXN66-472, no gene assigned.
- metacyc:cis-delta5-3-oxo-lignoceroyl-ACPs + metacyc:NADPH + metacyc:PROTON → metacyc:cis-delta5-3-hydroxylignoceroyl-ACPs + metacyc:NADP in the cell. metacyc:RXN1G-72, no gene assigned.
- 3 metacyc:Reduced-ferredoxins + 8 metacyc:PROTON + metacyc:SO3 → metacyc:HS + 3 metacyc:WATER + 3 metacyc:Oxidized-ferredoxins in the cell. metacyc:SULFITE-REDUCTASE-FERREDOXIN-RXN, no gene assigned.
- metacyc:Oligonucleotides + metacyc:WATER ⇌ metacyc:Oligonucleotides + metacyc:Nucleoside-Monophosphates in the cell. metacyc:3.1.4.1-RXN, no gene assigned.
- metacyc:DNA-N + metacyc:WATER ⇌ metacyc:DNA-N + metacyc:Nucleoside-Monophosphates in the cell. metacyc:3.1.11.1-RXN, no gene assigned.
- metacyc:DNA-N ⇌ metacyc:Nucleoside-Monophosphates + metacyc:DNA-N in the cell. metacyc:3.1.11.2-RXN, no gene assigned.
- metacyc:RNA-DNA-hybrids + metacyc:WATER ⇌ metacyc:Nucleoside-Monophosphates + metacyc:DNA-Holder in the cell. metacyc:3.1.26.4-RXN, no gene assigned.
- metacyc:CREATININE + metacyc:WATER ⇌ metacyc:CREATINE in the cell. metacyc:CREATININASE-RXN, no gene assigned.
- metacyc:ADENOSYL-HOMO-CYS + metacyc:WATER → metacyc:ADENINE + metacyc:CPD-564 in the cell. metacyc:ADENOSYLHOMOCYSTEINE-NUCLEOSIDASE-RXN, no gene assigned.
- metacyc:CPD-564 → metacyc:HOMO-CYS + metacyc:DIHYDROXYPENTANEDIONE in the cell. metacyc:RIBOSYLHOMOCYSTEINASE-RXN, no gene assigned.
- metacyc:DIHYDROXYPENTANEDIONE → metacyc:CPD-10773 in the cell. metacyc:RXN-10015, no gene assigned.
- metacyc:DIHYDROXYPENTANEDIONE → metacyc:CPD-10775 in the cell. metacyc:RXN-10016, no gene assigned.
- metacyc:HOMO-CYS + metacyc:5-METHYL-THF → metacyc:MET + metacyc:THF in the cell. metacyc:HOMOCYSMETB12-RXN, no gene assigned.
- metacyc:HOMO-CYS + metacyc:S-ADENOSYLMETHIONINE → metacyc:MET + metacyc:ADENOSYL-HOMO-CYS + metacyc:PROTON in the cell. metacyc:HOMOCYSTEINE-S-METHYLTRANSFERASE-RXN, no gene assigned.
- metacyc:Protein-fructosamines + metacyc:ATP ⇌ metacyc:Protein-phospho-fructosamines + metacyc:ADP + metacyc:PROTON in the cell. metacyc:RXN-12005, no gene assigned.
- metacyc:cis-cis-D7-19-3-oxo-C38-2-ACPs + metacyc:NADPH + metacyc:PROTON → metacyc:cis-cis-D7-19-3-hydroxyC38-2-ACPs + metacyc:NADP in the cell. metacyc:RXN1G-262, no gene assigned.
- metacyc:cis-cis-D15-33-3-oxo-C52-2-ACPs + metacyc:NADPH + metacyc:PROTON → metacyc:cis-cis-D15-33-3-hydroxyC52-2-ACPs + metacyc:NADP in the cell. metacyc:RXN1G-1247, no gene assigned.
- metacyc:Oxo-glutarate-dehydrogenase-DH-lipoyl + metacyc:NAD ⇌ metacyc:Oxo-glutarate-dehydrogenase-lipoyl + metacyc:NADH + metacyc:PROTON in the cell. metacyc:RXN-7716, no gene assigned.
- metacyc:3-oxo-cis-D9-hexadecenoyl-ACPs + metacyc:PROTON + metacyc:NADPH → metacyc:3-hydroxy-cis-D9-hexaecenoyl-ACPs + metacyc:NADP in the cell. metacyc:RXN-10659, no gene assigned.
- 6 metacyc:Reduced-ferredoxins + 7 metacyc:PROTON + metacyc:NITRITE → 6 metacyc:Oxidized-ferredoxins + 2 metacyc:WATER + metacyc:AMMONIA in the cell. metacyc:FERREDOXIN--NITRITE-REDUCTASE-RXN, no gene assigned.
- metacyc:DGTP + metacyc:WATER → metacyc:DGMP + metacyc:PPI + metacyc:PROTON in the cell. metacyc:RXN0-385, no gene assigned.
- metacyc:3-oxo-petroselinoyl-ACPs + metacyc:NADPH + metacyc:PROTON → metacyc:R-3-hydroxypetroselinoyl-ACPs + metacyc:NADP in the cell. metacyc:RXN-9552, no gene assigned.
- metacyc:cis-cis-D17-35-3-oxo-C54-2-ACPs + metacyc:NADPH + metacyc:PROTON → metacyc:cis-cis-D17-35-3-hydroxyC54-2-ACPs + metacyc:NADP in the cell. metacyc:RXN1G-184, no gene assigned.
- metacyc:GLN + metacyc:2-KETOGLUTARATE + 2 metacyc:PROTON + 2 metacyc:Reduced-ferredoxins → 2 metacyc:Oxidized-ferredoxins + 2 metacyc:GLT in the cell. metacyc:GLUTAMATE-SYNTHASE-FERREDOXIN-RXN, no gene assigned.
- metacyc:GLT + metacyc:IMIDAZOLE-ACETOL-P ⇌ metacyc:2-KETOGLUTARATE + metacyc:L-HISTIDINOL-P in the cell. metacyc:HISTAMINOTRANS-RXN, no gene assigned.
- metacyc:WATER + metacyc:L-HISTIDINOL-P → metacyc:Pi + metacyc:HISTIDINOL in the cell. metacyc:HISTIDPHOS-RXN, no gene assigned.
- metacyc:TRP + metacyc:2-KETOGLUTARATE ⇌ metacyc:GLT + metacyc:INDOLE_PYRUVATE in the cell. metacyc:TRYPTOPHAN-AMINOTRANSFERASE-RXN, no gene assigned.
- metacyc:PREPHENATE + metacyc:GLT → metacyc:2-KETOGLUTARATE + metacyc:CPD-659 in the cell. metacyc:PREPHENATE-TRANSAMINE-RXN, no gene assigned.
- metacyc:CPD-14736 + metacyc:2-KETOGLUTARATE → metacyc:GLT + metacyc:CPD-476 in the cell. metacyc:2.6.1.7-RXN, no gene assigned.
- metacyc:CPD-476 → metacyc:KYNURENATE + metacyc:WATER + metacyc:PROTON in the cell. metacyc:RXN-10720, no gene assigned.
- metacyc:OXYGEN-MOLECULE + metacyc:WATER + metacyc:3-7-DIMETHYLXANTHINE → metacyc:CPD-12482 + metacyc:HYDROGEN-PEROXIDE in the cell. metacyc:RXN-11519, no gene assigned.
- metacyc:CPD-13936 + metacyc:WATER ⇌ metacyc:D-Glucose + metacyc:CPD-13937 in the cell. metacyc:3.2.1.106-RXN, no gene assigned.
- metacyc:CPD-11529 + metacyc:WATER → metacyc:CPD-731 + metacyc:CO-A + metacyc:PROTON in the cell. metacyc:RXN-10708, no gene assigned.
- metacyc:cis-cis-D11-23-3-oxo-C42-2-ACPs + metacyc:NADPH + metacyc:PROTON → metacyc:cis-cis-D11-23-3-hydroxyC42-2-ACPs + metacyc:NADP in the cell. metacyc:RXN1G-637, no gene assigned.
- metacyc:cis-delta21-3-oxo-C40-ACPs + metacyc:NADPH + metacyc:PROTON → metacyc:cis-delta21-3-hydroxyC40-ACPs + metacyc:NADP in the cell. metacyc:RXN1G-287, no gene assigned.
- metacyc:3-oxo-cis-D7-tetradecenoyl-ACPs + metacyc:PROTON + metacyc:NADPH → metacyc:3-hydroxy-cis-D7-tetraecenoyl-ACPs + metacyc:NADP in the cell. metacyc:RXN-10655, no gene assigned.
- metacyc:3-Oxo-octanoyl-ACPs + metacyc:NADPH + metacyc:PROTON → metacyc:3-Hydroxy-octanoyl-ACPs + metacyc:NADP in the cell. metacyc:RXN-9524, no gene assigned.
- metacyc:3-Hydroxy-octanoyl-ACPs → metacyc:2-Octenoyl-ACPs + metacyc:WATER in the cell. metacyc:4.2.1.59-RXN, no gene assigned.
- metacyc:DTDP-D-GLUCOSE ⇌ metacyc:DTDP-DEOH-DEOXY-GLUCOSE + metacyc:WATER in the cell. metacyc:DTDPGLUCDEHYDRAT-RXN, no gene assigned.
- metacyc:UMP + metacyc:WATER → metacyc:Pi + metacyc:URIDINE in the cell. metacyc:RXN-14025, no gene assigned.
- metacyc:All-trans-Retinyl-Esters + metacyc:WATER → metacyc:Long-Chain-Fatty-Acids + metacyc:CPD-13524 in the cell. metacyc:RXN-12575, no gene assigned.
- metacyc:CYS + metacyc:WATER → metacyc:PROTON + metacyc:HS + metacyc:AMMONIA + metacyc:PYRUVATE in the cell. metacyc:LCYSDESULF-RXN, no gene assigned.
- metacyc:Hex-2-enoyl-ACPs + metacyc:NADH + metacyc:PROTON → metacyc:Hexanoyl-ACPs + metacyc:NAD in the cell. metacyc:RXN-9658, no gene assigned.
- metacyc:CPD-12914 + metacyc:NAD → metacyc:CPD-12915 + metacyc:CARBON-DIOXIDE + metacyc:NADH in the cell. metacyc:RXN-11938, no gene assigned.
- 2 metacyc:Ferrihemoglobins + metacyc:NADH → metacyc:NAD + 2 metacyc:Ferrohemoglobins in the cell. metacyc:RXN-11195, no gene assigned.
- metacyc:MAL + metacyc:NAD → metacyc:PYRUVATE + metacyc:CARBON-DIOXIDE + metacyc:NADH in the cell. metacyc:1.1.1.39-RXN, no gene assigned.
- 2 metacyc:FERRICYTOCHROME-B5 + metacyc:NADH → metacyc:NAD + 2 metacyc:FERROCYTOCHROME-B5 in the cell. metacyc:CYTOCHROME-B5-REDUCTASE-RXN, no gene assigned.
- metacyc:GDP-MANNOSE + 2 metacyc:NAD + metacyc:WATER → 2 metacyc:NADH + metacyc:CPD-1828 + 3 metacyc:PROTON in the cell. metacyc:GDP-MANNOSE-6-DEHYDROGENASE-RXN, no gene assigned.
- metacyc:3-oxo-cis-vaccenoyl-ACPs + metacyc:NADPH + metacyc:PROTON → metacyc:R-3-hydroxy-cis-vaccenoyl-ACPs + metacyc:NADP in the cell. metacyc:RXN-9556, no gene assigned.
- metacyc:R-3-hydroxy-cis-vaccenoyl-ACPs → metacyc:cis-vaccen-2-enoyl-ACPs + metacyc:WATER in the cell. metacyc:RXN-9557, no gene assigned.
- metacyc:INOSITOL-1-4-5-TRISPHOSPHATE + metacyc:WATER → metacyc:Pi + metacyc:INOSITOL-1-4-BISPHOSPHATE in the cell. metacyc:3.1.3.56-RXN, no gene assigned.
- metacyc:INOSITOL-1-4-BISPHOSPHATE + metacyc:WATER → metacyc:Pi + metacyc:D-MYO-INOSITOL-4-PHOSPHATE in the cell. metacyc:3.1.3.57-RXN, no gene assigned.
- metacyc:MAL ⇌ metacyc:FUM + metacyc:WATER in the cell. metacyc:FUMHYDR-RXN, no gene assigned.
- metacyc:OXYGEN-MOLECULE + metacyc:AMINO-ACETONE + metacyc:WATER → metacyc:METHYL-GLYOXAL + metacyc:HYDROGEN-PEROXIDE + metacyc:PROTON + metacyc:AMMONIA in the cell. metacyc:AMACETOXID-RXN, no gene assigned.
- metacyc:cis-cis-D5-23-3-oxo-C42-2-ACPs + metacyc:NADPH + metacyc:PROTON → metacyc:cis-cis-D5-23-3-hydroxyC42-2-ACPs + metacyc:NADP in the cell. metacyc:RXN1G-182, no gene assigned.
- metacyc:Palmitoyl-ACPs + metacyc:PROTON + metacyc:MALONYL-COA → metacyc:3-oxo-stearoyl-ACPs + metacyc:CARBON-DIOXIDE + metacyc:CO-A in the cell. metacyc:RXN-9632, no gene assigned.
- metacyc:3-oxo-stearoyl-ACPs + metacyc:NADPH + metacyc:PROTON → metacyc:R-3-hydroxystearoyl-ACPs + metacyc:NADP in the cell. metacyc:RXN-9633, no gene assigned.
- metacyc:R-3-hydroxystearoyl-ACPs → metacyc:Octadec-2-enoyl-ACPs + metacyc:WATER in the cell. metacyc:RXN-9634, no gene assigned.
- metacyc:NAD-P-OR-NOP + metacyc:CPD-5682 + metacyc:WATER → metacyc:MAL + metacyc:NADH-P-OR-NOP + 2 metacyc:PROTON in the cell. metacyc:RXN-6002, no gene assigned.
- metacyc:Octadec-2-enoyl-ACPs + metacyc:NADH + metacyc:PROTON → metacyc:Stearoyl-ACPs + metacyc:NAD in the cell. metacyc:RXN-9635, no gene assigned.
- metacyc:3-BETA-HYDROXYANDROST-5-EN-17-ONE + metacyc:NAD → metacyc:NADH + metacyc:PROTON + metacyc:CPD66-29 in the cell. metacyc:RXN66-342, no gene assigned.
- metacyc:Butanoyl-ACPs + metacyc:PROTON + metacyc:MALONYL-COA → metacyc:3-oxo-hexanoyl-ACPs + metacyc:CARBON-DIOXIDE + metacyc:CO-A in the cell. metacyc:RXN-9648, no gene assigned.
- metacyc:3-oxo-hexanoyl-ACPs + metacyc:NADPH + metacyc:PROTON → metacyc:R-3-hydroxyhexanoyl-ACPs + metacyc:NADP in the cell. metacyc:RXN-9518, no gene assigned.
- metacyc:R-3-hydroxyhexanoyl-ACPs → metacyc:Hex-2-enoyl-ACPs + metacyc:WATER in the cell. metacyc:RXN-9520, no gene assigned.
- metacyc:CPD-10794 + metacyc:WATER → metacyc:Pi + metacyc:ADENOSINE DIPHOSPHATE RIBOSE in the cell. metacyc:RXN-10034, no gene assigned.
- metacyc:ADP-D-ribosyl-nitrogen-reductases ⇌ metacyc:Nitrogen-reductases + metacyc:ADENOSINE DIPHOSPHATE RIBOSE in the cell. metacyc:3.2.2.24-RXN, no gene assigned.
- metacyc:O-PHOSPHO-L-HOMOSERINE + metacyc:WATER → metacyc:THR + metacyc:Pi in the cell. metacyc:THRESYN-RXN, no gene assigned.
- metacyc:THR → metacyc:GLY + metacyc:ACETALD in the cell. metacyc:THREONINE-ALDOLASE-RXN, no gene assigned.
- metacyc:OXYGEN-MOLECULE + metacyc:CPD-320 ⇌ metacyc:Unspecified-Degradation-Products + metacyc:ACETALD + metacyc:NITRITE in the cell. metacyc:2-NITROPROPANE-DIOXYGENASE-RXN, no gene assigned.
- metacyc:GLY + metacyc:OXYGEN-MOLECULE → metacyc:PROTON + metacyc:CPD-12279 + metacyc:HYDROGEN-PEROXIDE in the cell. metacyc:RXN-12614, no gene assigned.
- metacyc:cis-delta15-3-oxo-gheddoyl-ACPs + metacyc:NADPH + metacyc:PROTON → metacyc:cis-delta15-3-hydroxygheddoyl-ACPs + metacyc:NADP in the cell. metacyc:RXN1G-358, no gene assigned.
- metacyc:cis-delta11-3-oxo-melissoyl-ACPs + metacyc:PROTON + metacyc:NADPH → metacyc:cis-delta11-3-hydroxymelissoyl-ACPs + metacyc:NADP in the cell. metacyc:RXN1G-163, no gene assigned.
- metacyc:Dihydro-Lipoyl-Proteins + metacyc:NAD ⇌ metacyc:Lipoyl-Protein-N6-lipoyllysine + metacyc:PROTON + metacyc:NADH in the cell. metacyc:1.8.1.4-RXN, no gene assigned.
- metacyc:2-Hexadecenoyl-ACPs + metacyc:NADH + metacyc:PROTON → metacyc:Palmitoyl-ACPs + metacyc:NAD in the cell. metacyc:RXN-9663, no gene assigned.
- metacyc:CPD-12175 + metacyc:NAD → metacyc:CH3-MALONATE-S-ALD + metacyc:PROTON + metacyc:NADH in the cell. metacyc:3-HYDROXYISOBUTYRATE-DEHYDROGENASE-RXN, no gene assigned.
- metacyc:Protein-L-Asparagine + metacyc:OLIGOSACCHARIDE-DIPHOSPHODOLICHOL ⇌ metacyc:Glycoprotein-Asn-oligosaccharides + metacyc:CPD-224 + metacyc:PROTON in the cell. metacyc:2.4.1.119-RXN, no gene assigned.
- metacyc:Decanoyl-ACPs + metacyc:PROTON + metacyc:MALONYL-COA → metacyc:3-oxo-dodecanoyl-ACPs + metacyc:CARBON-DIOXIDE + metacyc:CO-A in the cell. metacyc:RXN-9652, no gene assigned.
- metacyc:cis-delta7-3-oxo-cerotoyl-ACPs + metacyc:PROTON + metacyc:NADPH → metacyc:cis-delta7-3-hydroxycerotoyl-ACPs + metacyc:NADP in the cell. metacyc:RXN1G-364, no gene assigned.
- metacyc:cis-cis-D5-17-3-oxo-C36-2-ACPs + metacyc:PROTON + metacyc:NADPH → metacyc:cis-cis-D5-17-3-hydroxyC36-2-ACPs + metacyc:NADP in the cell. metacyc:RXN1G-408, no gene assigned.
- metacyc:Tetradec-2-enoyl-ACPs + metacyc:NADH + metacyc:PROTON → metacyc:Myristoyl-ACPs + metacyc:NAD in the cell. metacyc:RXN-9662, no gene assigned.
- metacyc:Odd-Straight-Chain-234-Sat-FALD + metacyc:NAD + metacyc:WATER → metacyc:NADH + metacyc:Odd-Straight-Chain-234-Sat-FA + 2 metacyc:PROTON in the cell. metacyc:RXN66-476, no gene assigned.
- metacyc:TRANS-D2-ENOYL-ACP + metacyc:NADH + metacyc:PROTON → metacyc:Saturated-Fatty-Acyl-ACPs + metacyc:NAD in the cell. metacyc:ENOYL-ACP-REDUCT-NADH-RXN, no gene assigned.
- metacyc:LACTALD + metacyc:NAD + metacyc:WATER → metacyc:L-LACTATE + 2 metacyc:PROTON + metacyc:NADH in the cell. metacyc:LACTALDDEHYDROG-RXN, no gene assigned.
- metacyc:NADH + metacyc:PROTON + metacyc:CPD-14420 → metacyc:NAD + metacyc:CPD-12647 in the cell. metacyc:RXN-12997, no gene assigned.
- metacyc:CPD-12647 + metacyc:WATER → metacyc:PROTON + metacyc:CPD-13815 + metacyc:CO-A in the cell. metacyc:RXN-12998, no gene assigned.